Mechanistic Target Of Rapamycin Complex 1 (mTORC1) signaling pathway with areas of potential pharmaceutical inhibition highlighted
Next Generation Strategies for Geroprotection via mTORC1 Inhibition. Sabrina N Dumas, et al. J Gerontol A Biol Sci Med Sci. 2020 Jan;75(1):14-23. PMC6909887, F1

An overview of the mechanistic Target Of Rapamycin Complex 1 (mTORC1) signaling pathway with areas of potential pharmaceutical inhibition highlighted. Negative regulators (CASTOR1, GATOR1, SAMTOR, Sestrin2, tuberous sclerosis complex [TSC]) and positive regulators (FLCN-FNIP2, GATOR2, KICKSTOR, LRS, RAG GTPases, RAGULATOR, Rheb, SLC38A9, v-ATPase) are shown. Potential mechanisms for the development of mTORC1 specific inhibitors include: A, B, C, D. Identifying small molecules that block the ability of amino acid sensors upstream of mTORC1 to sense the availability of leucine, arginine, or SAM; (E, F) developing compounds such as BC-LI-0186 that inhibit the GAP or GEF activities of FLCN-FNIP2, LRS, or RAGULATOR; (G) Inhibiting the interaction of mTORC1 and Rheb, the mechanism of action of NR1; and (H) Identifying rapamycin derivatives that specifically inhibit mTORC1. Figure is adapted from (), doi:10.1242/dev.152595, with permission from The Company of Biologists Ltd.

Text mining of the figure suggests these Homo sapiens genes: CASTOR1, RHEB, SLC38A9
